Organism: Homo sapiens
Assembly: Heterohexamer

Components:
1. SPOP (Speckle-type POZ protein, UniProt O43791), 1 copy
2. RBX1 (E3 ubiquitin-protein ligase RBX1, UniProt P62877), 2 copies
3. CUL3 (Cullin-3, UniProt Q13618), 2 copies
4. SPOPL (Speckle-type POZ protein-like, UniProt Q6IQ16), 1 copy

EC: 2.3.2.32
PDB structures: 4EOZ
Evidence: biological system reconstruction evidence based on inference from background scientific knowledge used in manual assertion (ECO:0005547)
References: PMID 22632832, PMID 23999291

Complex: CRL3 E3 ubiquitin ligase complex, SPOP-SPOPL variant
Complex Portal accession: CPX-8916

E3 ubiquitin ligase which catalyzes the transfer of ubiquitin from an E2 enzyme to a substrate bound to a substrate receptor by promoting the formation of an isopeptide bond between the Ub carboxy-terminus and specific lysine side chains on the substrate. SPOP is required to maintain normal cellular growth and development and its targets include the polycomb protein BMI1 (P35226), the apoptosis factor DAXX (Q9UER7), the pancreatic and duodenal homeobox protein PDX1 (P52945), and the Hedgehog signaling transcription factors GLI2 (P10070) and GLI3 (P10071). SPOP forms linear higher-order oligomers which enables it to present multiple MATH domains (IPR002083) for binding to multiple low-affinity motifs in a single substrate (CPX-2300) however binding to SPOPL restricts self-assembly due to the presence of an inhibitory structural element within the SPOPL BACK domain.

Properties: The cullin protein (CUL3) acts as an assembly factor that provides a scaffold for assembly of a RING box-domain protein (RBX1) and a BTB (Bric-a-brac, Tramtrack, and Broad) domain-containing proteins as substrate receptor. The BTB adaptor domain dimerizes and recruits two CUL3 subunits into the CRL3 complex via an 8 amino acid N-terminal extension sequence of CUL3 which enables binding to the 3-box, a two-helix extension of the BTB domain, in a hydrophobic groove centrally located between the BTB and BACK domains of the adaptor. The BTB-containing proteins typically host a second protein-protein interaction domain, so that a single subunit functions as both adaptor and substrate-recognition module.

Gene Ontology: Cul3-RING ubiquitin ligase complex (GO:0031463); proteasome-mediated ubiquitin-dependent protein catabolic process (GO:0043161); ubiquitin protein ligase activity (GO:0061630); ubiquitin binding (GO:0043130)